Organism: Homo sapiens

Complexes listed under this subunit:
- [this subunit] x11 [PDB; PDB:2clp]

Subunit: AKR7A3